Causal activity model. Organism: Mus musculus.

1. activity of Exoc5 [PMID 26046524]
   part of: protein localization to plasma membrane (transports or maintains localisation of Upk3a; ends in apical plasma membrane (part of ureter urothelial cell (part of urothelium of ureter))) [PMID 26046524]

2. activity of Upk3a [PMID 26046524]
   occurs in: apical plasma membrane urothelial plaque (part of ureter urothelial cell (part of urothelium of ureter)) [PMID 26046524]

Gene products: Exoc5, Upk3a

Model: PMID:26046524-KRC Exoc5 (Sec10)
J:226950
While it's true that the apical PM urothelial plaque is part of 'apical PM', not really keen on getting both CC annots for Upk3a & Upk3b, perhaps it would be better to make the 'occurs in' relationships to the cell type term instead of to 'apical plasma membrane'
trying to indicate that Exoc5 is involved in localization of uroplakin 3's to 'apical side of plasma membrane', but we don't have a localization term specifically to apical PM